Possible Homo sapiens genes, matched automatically to the figure's text: IL6, TNF, PRKAA1, PRKAA2, PRKAB1, PRKAB2, PRKAG1, PRKAG2, PRKAG3, MTOR

Caption: Mechanism of ovarian microenvironment, oxidative stress, and autophagy impairment. Excessive reactive oxygen species formation causes granulosa cell damage and mitochondrial malfunction, resulting in diminished oocyte competence. Dysregulation of the AMPK-mTOR pathway inhibits autophagy, leading to follicular persistence and cyst development. Simultaneously, macrophage infiltration and increased levels of IL-6 and TNF-α create a persistent inflammatory ovarian milieu, fostering fibrosis, angiogenic dysregulation, and abnormal extracellular matrix remodeling. The interrelated pathways result in ovarian reserve depletion, abnormalities in oocyte maturation, and compromised endometrial receptivity, leading to ongoing reproductive failure in PCOS
Paper: Modern Polycystic Ovary Syndrome (PCOS) Management: Intelligent Drug Delivery and Metabolic Reprogramming for Ovarian Restoration and Fertility Optimization. Abdel Halim Harrath, et al. Biomolecules. 2026 May;16(5). PMC13204591, F3
Pathway figure: Ovarian microenvironment, oxidative stress, and autophagy impairment
